Target: TSPAN6
Organism: Homo sapiens
Identifier: O43657
Protein name: Tetraspanin-6

Regulation collected from pathway and interaction resources:
Transcription factors without a cited paper, each regulates transcription of TSPAN6: E2F1 [HOCOMOCO, RegNetwork, TRED, DoRothEA confidence C]
Binding partners, no direction known: CHD3 [HPRD, SPIKE; PMID 16169070]; LRIF1 [HPRD, SPIKE; PMID 16169070]

Intercellular roles and location: cell surface, extracellular, intracellular, plasma membrane transmembrane, receptor, transmembrane